Ortholog: microRNA 424
KEGG ortholog K16992
Symbol: MIR424

[Functional classification]
  KEGG Orthology (KO) > Brite Hierarchies > Protein families: signaling and cellular processes > Exosome
  KEGG Orthology (KO) > Brite Hierarchies > RNA family > Non-coding RNAs
  Exosome > Exosomal RNA > Exosomal RNA of breast milk
  Non-coding RNAs > Other eukaryotic RNA > Micro RNA

[Genes in model organisms]
  Homo sapiens (human): MIR424
  Mus musculus (house mouse): Mir322

[References]
  Finnerty JR et al. The miR-15/107 group of microRNA genes: evolutionary biology, cellular functions, and roles in human diseases. J Mol Biol 402:491-509 (2010) PMID:20678503
